GEM (Homo sapiens): relations recorded in Comparative Toxicogenomics Database
This database curates links between chemicals and genes. Its gene-to-gene pairs are inferred by rule, often only because both genes are linked to the same chemical, so the cited papers may not show a direct effect.

GEM has its expression controlled by EGF [PMID 24758408]; INS [PMID 28628672]; NOG [PMID 27188386]; TGFB1 [PMID 30165855].
GEM has its state changed by AQP7 [PMID 11972053, 32406909]; AQP9 [PMID 11972053, 19341753, 32406909]; AS3MT [PMID 28537708, 32406909]; CTSL [PMID 23968587, 32406909]; GSTO1 [PMID 16930657, 32406909]; PNP [PMID 12928150, 19248796, 32406909]; SLCO1B1 [PMID 16479312, 32406909].
GEM is affected by (-)-demecolcine [PMID 23649840]; 15-acetyldeoxynivalenol [PMID 23792671]; 17beta-estradiol [PMID 19619570, 20106945, 20660070, 24758408, 30165855, 31614463 and 1 more]; 2,3,7,8-tetrachlorodibenzodioxine [PMID 19619570, 32109520]; 2-methylcholine [PMID 21179406]; 2-palmitoylglycerol [PMID 37199045]; 3-isobutyl-1-methyl-7H-xanthine [PMID 28628672]; 4,4'-sulfonyldiphenol [PMID 28628672]; 5-fluorouracil [PMID 15205334]; CGP 52608 [PMID 28238834]; Copper [PMID 20971185, 24690739]; Delta(9)-tetrahydrocannabinol [PMID 29691375]; Heliotrine [PMID 26100227]; Lactic Acid [PMID 30851411]; Licochalcone B [PMID 33647349]; N(alpha)-methyl-L-tryptophan [PMID 31054353]; N-Nitrosopyrrolidine [PMID 32234424]; O-methyleugenol [PMID 32234424]; Rosiglitazone [PMID 20847119]; Senkirkine [PMID 26100227]; Zinc deficiency [PMID 18593933]; acetaldehyde [PMID 23416264]; acrylamide [PMID 32763439]; aflatoxin B1 [PMID 20106945, 22100608, 27153756, 33354967]; albendazole [PMID 16861626].
GEM is affected by amiodarone [PMID 19774075]; aristolochic acid A [PMID 33212167]; arsenite(3-) [PMID 32406909]; benzo[a]pyrene [PMID 27901495, 32234424]; bisphenol A [PMID 26364221, 27685785, 28628672, 29275510, 32145629, 32387340]; bisphenol F [PMID 28628672]; butanal [PMID 26079696]; cadmium atom [PMID 21694771]; calcitriol [PMID 14996990, 16002434]; cisplatin [PMID 22023808, 27392435]; cocaine [PMID 15009677]; copper(II) oxide [PMID 22077320]; copper(II) sulfate [PMID 19549813]; coumestrol [PMID 19167446]; crocidolite asbestos [PMID 18687144, 25351596, 25757056]; crotonaldehyde [PMID 20471460]; cyclosporin A [PMID 20106945, 25562108, 27989131]; dexamethasone [PMID 25047013, 28628672]; diallyl trisulfide [PMID 34995734]; disulfiram [PMID 24690739]; dorsomorphin [PMID 27188386]; doxorubicin [PMID 15205334, 29803840]; folic acid [PMID 24657277]; formaldehyde [PMID 20655997]; hydrogen peroxide [PMID 21179406].
GEM is affected by indometacin [PMID 28628672]; iron dichloride [PMID 35984750]; ivermectin [PMID 16861626]; lead(0) [PMID 19921347]; methotrexate [PMID 17379860, 17400583, 24657277]; methyl methanesulfonate [PMID 23649840]; methylisothiazolinone [PMID 31629900]; methylmercury chloride [PMID 28001369]; nickel atom [PMID 14575637]; paracetamol [PMID 21420995, 29067470]; pentanal [PMID 26079696]; phenobarbital [PMID 19159669]; phenylmercury acetate [PMID 26272509, 27188386]; pioglitazone [PMID 20847119]; poly(ethylene glycol) [PMID 24888373]; potassium chromate [PMID 22714537]; progesterone [PMID 20660070]; pyrrolizidine alkaloid [PMID 26100227]; quercetin [PMID 21632981]; senecionine [PMID 26100227]; silicon dioxide [PMID 19073995, 22300531, 23221170, 23806026, 25351596, 25895662 and 1 more]; sirolimus [PMID 25307878]; sodium arsenite [PMID 29301061]; sodium dodecyl sulfate [PMID 31734321]; sunitinib [PMID 31533062].
GEM is affected by tamoxifen [PMID 24758408]; temozolomide [PMID 31758290]; tert-butyl hydroperoxide [PMID 20847119]; thapsigargin [PMID 21694771, 29453283]; torcetrapib [PMID 19164467, 23228038]; trichostatin A [PMID 14575637, 24935251]; troglitazone [PMID 20847119]; urethane [PMID 28818685]; valproic acid [PMID 17292431, 24935251, 25979313, 29154799]; zoledronic acid [PMID 24714768].
GEM is in a complex with G3BP1; RORA.